OR51F2 (olfactory receptor, family 51, subfamily F, member 2)
Signalling relations curated in SPIKE. Organism: Homo sapiens.

Member of: Olfactory receptors-F51 (family)